2E-9Z-octadeca-2-9-dienoyl-ACPs (cpd37029) in ModelSEED biochemistry

formula C29H48N2O8PRS, charge -2; SMILES *[NH2+][C@@H](COP(=O)([O-])OCC(C)(C)[C@@H](O)C(=O)NCCC(=O)NCCSC(=O)/C=C/CCCCC/C=C\CCCCCCCC)C(*)=O

Synonyms: a (2E,9Z)-octadeca-2,9-dienoyl-[acp]

MetaCyc 2E-9Z-octadeca-2-9-dienoyl-ACPs

Formed in:
- NAD + Oleoyl-ACPs <=> NADH + 3 H+ + 2E-9Z-octadeca-2-9-dienoyl-ACPs (rxn40498, EC 1.3.1.9)
- 3R-9Z-3-hydroxy-octadec-9-enoyl-ACPs <=> H2O + 2E-9Z-octadeca-2-9-dienoyl-ACPs (rxn46825)